EC 6.2.1.45: E1 ubiquitin-activating enzyme

Other names: ubiquitin-activating enzyme E1
Class: Ligases (EC 6.-.-.-) > Forming carbon-sulfur bonds (EC 6.2.-.-) > Acid--thiol ligases (EC 6.2.1.-)
Reaction catalysed:
- ATP + ubiquitin + [E1 ubiquitin-activating enzyme]-L-cysteine = AMP + diphosphate + S-ubiquitinyl-[E1 ubiquitin-activating enzyme]-L-cysteine
Comments:
- Catalyzes the ATP-dependent activation of ubiquitin through the formation of a thioester bond between the C-terminal glycine of ubiquitin and the sulfhydryl side group of a cysteine residue in the E1 protein.
- The two-step reaction consists of the ATP-dependent formation of an E1-ubiquitin adenylate intermediate in which the C-terminal glycine of ubiquitin is bound to AMP via an acyl-phosphate linkage, then followed by the conversion to an E1-ubiquitin thioester bond via the cysteine residue on E1 in the second step.
- Formerly EC 6.3.2.19 and EC 6.3.2.21.
Pathways recorded on its proteins:
- Protein modification; protein ubiquitination (18)

Swiss-Prot proteins (18 in 12 organisms):
- Arabidopsis thaliana (Mouse-ear cress): UBA1 (P93028), UBA2 (P92974)
- Bos taurus (Bovine): UBA1 (A3KMV5)
- Candida albicans (strain WO-1) (Yeast): UBA1 (P52495)
- Dictyostelium discoideum (Social amoeba): uba1 (Q55C16)
- Homo sapiens (Human): UBA1 (P22314), UBA6 (A0AVT1)
- Mus musculus (Mouse): Uba1y (P31254), Uba1 (Q02053), Uba6 (Q8C7R4)
- Oryctolagus cuniculus (Rabbit): UBA1 (Q29504)
- Osphranter rufus (Red kangaroo) (Macropus rufus): UBE1Y (P31255)
- Rattus norvegicus (Rat): Uba1 (Q5U300)
- Saccharomyces cerevisiae (strain ATCC 204508 / S288c) (Baker's yeast): UBA1 (P22515)
- Schizosaccharomyces pombe (strain 972 / ATCC 24843) (Fission yeast): ptr3 (O94609)
- Triticum aestivum (Wheat): UBA1 (P20973), UBA2 (P31251), UBA3 (P31252)
